# G protein-coupled receptor kinase
KEGG ortholog K08291
Symbol: GRK4_5_6
EC: 2.7.11.16

Pathways
  Chemokine signaling pathway (map04062)
  Endocytosis (map04144)
  Hedgehog signaling pathway - fly (map04341)
  Morphine addiction (map05032)

Functional classification
  KEGG Orthology (KO) > Brite Hierarchies > Protein families: metabolism > Protein kinases
  Enzymes > 2. Transferases > 2.7  Transferring phosphorus-containing groups > 2.7.11  Protein-serine/threonine kinases > 2.7.11.16  G-protein-coupled receptor kinase
  Protein kinases > Serine/threonine kinases: AGC group > GRK family [OT]

Genes in model organisms
  Homo sapiens (human): GRK4, GRK5, GRK6
  Mus musculus (house mouse): Grk4, Grk5, Grk6
  Drosophila melanogaster (fruit fly): Gprk2
  Caenorhabditis elegans (nematode): grk-1
  Rattus norvegicus (rat): Grk5, Grk6, Grk4
  Danio rerio (zebrafish): grk4, grk5, grk6, grk5l

Cross-references
  GO: 0004703

References
  Premont RT et al. Characterization of the G protein-coupled receptor kinase GRK4. Identification of four splice variants. J Biol Chem 271:6403-10 (1996) PMID:8626439
  Vroon A et al. GRKs and arrestins: regulators of migration and inflammation. J Leukoc Biol 80:1214-21 (2006) doi:10.1189/jlb.0606373
